A compound

Properties:
Formula: C5H10N2O2
Exact mass: 130.0742
Mol weight: 130.15

This compound is Cucurbitine.
KEGG compound C10140

Cross-references:
CAS: 6807-92-7
PubChem: 12326
ChEBI: 3954
KNApSAcK: C00002033
NIKKAJI: J15.740F
